Causal activity model. Organism: Danio rerio.

1. activity of col1a2 [mutant phenotype: PMID 41331565]
   is causally upstream of or within bone morphogenesis [mutant phenotype: PMID 41331565]

Gene products: col1a2

Model: Bone morphogenesis enabled by col1a2 Drer